Possible Homo sapiens genes, matched automatically to the figure's text: IGF1, IGF1R, BAD
Possible Mus musculus genes, matched automatically to the figure's text: Igf1r, tk, Bad

Caption: Actions of IGF-1 and angiotensin II in skeletal muscle. Binding of muscle IGF-1 to IGF-1 receptors via intracellular signaling pathways involving tyrosine kinase (TK) activity may exert antiapoptotic effect and reduce muscle atrophy via phosphatidylinositol 3-kinase (PI3K)-dependent Akt Kinase (Akt)-dependent phosphorylation. On the other hand, Ang II down-regulates IGF-1, IGFBP-3 and IGFBP-5 genes, thus negatively affecting the autocrine IGF-1 system. Moreover, Ang II can also stimulate the ubiquitin-proteasome pathway as a result of increased expression of atrophy-related ubiquitin ligases (atrogin-1 and MuRF-1).
Paper: Modulation of GH/IGF-1 axis: Potential strategies to counteract sarcopenia in older adults. Silvia Giovannini, et al. Mech Ageing Dev. 2008 Oct;129(10):593-601. PMC5992490, F2
Pathway figure: Actions of IGF-1 and angiotensin II in skeletal muscle
